# L-Threonine
Organism: Homo sapiens

Receptors in cell-cell communication lists:
- SLC43A1 (Large neutral amino acids transporter small subunit 3): listed by MEBOCOST; metabolite transporter